Caption: Fructose metabolism resembles the Warburg effect. Several pathological conditions stimulate aldose reductase, which converts glucose into fructose in the kidney. Fructose either from diet or from endogenous system under pathological condition is converted by fructokinase into Fructose 1-phosphate, which channels into glycolytic pathway. In turn, fructose metabolism results in uric acid production as a by-product, which suppress TCA cycle by inhibiting aconitase. ECM, extra cellular matrix.
Paper: Endogenous Fructose Metabolism Could Explain the Warburg Effect and the Protection of SGLT2 Inhibitors in Chronic Kidney Disease. Takahiko Nakagawa, et al. Front Immunol. 2021;12:694457. PMC8243983, F1
Pathway figure: Endogenous Fructose Metabolism Could Explain the Warburg Effect and the Protection of SGLT2 Inhibitors in Chronic Kidney Disease
